Target: glycine receptor α3 subunit
Class: ligand-gated ion channel
Family: Glycine receptors
Genes: human GLRA3; mouse Glra3; rat Glra3

Ligands:
1. Endogenous: Cu2+ (allosteric modulator, inhibition, non-selective; pIC50 5.0; human; endogenous)
2. Endogenous: Zn2+ (allosteric modulator, inhibition, non-selective; pIC50 3.8; human; endogenous)
3. Approved drug: Δ9-tetrahydrocannabinol (allosteric modulator, potentiation, selective; pEC50 5.3; human; ~1500% potentiation)
4. Approved drug: nifedipine (antagonist, selective; pIC50 4.5; human)
5. (12E,20Z,18S)-8-hydroxyvariabilin (antagonist, selective; pIC50 5.2; human)
6. HU-210 (antagonist, selective; pIC50 7.3; human)
7. WIN55212-2 (antagonist, selective; pIC50 7.0; human)
8. [3H]strychnine (antagonist, non-selective; human)
9. onternabez (antagonist, selective; pIC50 7.0; human)
10. strychnine (antagonist, selective; human)
11. ginkgolide B (channel blocker, non-selective; pIC50 5.7; human)
12. picrotin (channel blocker, non-selective; pIC50 5.2; human)
13. picrotoxin (channel blocker, non-selective; human; block is weaker when β subunit is co-expressed)
14. picrotoxinin (channel blocker, non-selective; pIC50 6.4; human)

Rank order of potency: glycine > β-alanine > taurine (Human)
Rank order of potency: glycine > β-alanine > taurine (None)